MNXR112719: 3-hydroxypropionate:CoA ligase (AMP-forming)

Reaction: diphosphate + 3-hydroxypropanoyl-CoA + AMP = ATP + CoA + 3-hydroxypropanoate
Mass and charge balanced.
Compounds:
- diphosphate (MNXM11; chebi:33019), HO7P2, charge -3, SMILES [H]OP(=O)([O-])OP(=O)([O-])[O-]
- 3-hydroxypropanoyl-CoA (MNXM1363894; chebi:58528), C24H36N7O18P3S, charge -4, SMILES CC(C)(COP(=O)([O-])OP(=O)([O-])OC[C@H]1O[C@@H](N2C=NC3=C2N=CN=C3N)[C@H](O)[C@@H]1OP(=O)([O-])[O-])[C@@H](O)C(=O)NCCC(=O)NCCSC(=O)CCO
- AMP (MNXM728294; chebi:456215), C10H12N5O7P, charge -2, SMILES NC1=NC=NC2=C1N=CN2[C@@H]1O[C@H](COP(=O)([O-])[O-])[C@@H](O)[C@H]1O
- ATP (MNXM3; chebi:30616), C10H12N5O13P3, charge -4, SMILES NC1=NC=NC2=C1N=CN2[C@@H]1O[C@H](COP(=O)([O-])OP(=O)([O-])OP(=O)([O-])[O-])[C@@H](O)[C@H]1O
- CoA (MNXM727276; chebi:57287), C21H32N7O16P3S, charge -4, SMILES CC(C)(COP(=O)([O-])OP(=O)([O-])OC[C@H]1O[C@@H](N2C=NC3=C2N=CN=C3N)[C@H](O)[C@@H]1OP(=O)([O-])[O-])[C@@H](O)C(=O)NCCC(=O)NCCS
- 3-hydroxypropanoate (MNXM872; chebi:16510), C3H5O3, charge -1, SMILES O=C([O-])CCO
EC numbers: 6.2.1.36 (3-hydroxypropionyl-CoA synthase)

The same reaction in each source database:
- KEGG R09286 (3-hydroxypropionate:CoA ligase (AMP-forming)): 3-Hydroxypropionyl-CoA + Diphosphate + AMP <=> 3-Hydroxypropanoate + CoA + ATP
- MetaCyc RXN-9086: 3-hydroxypropanoate + ATP + coenzyme A => 3-hydroxypropanoyl-CoA + AMP + diphosphate
- Rhea 26534: 3-hydroxypropanoate + ATP + CoA = 3-hydroxypropanoyl-CoA + AMP + diphosphate
- ModelSEED rxn16146 (3-hydroxypropionate:CoA ligase (AMP-forming); 3-hydroxypropionate-CoA ligase; 3-hydroxypropionyl-CoA synthase; 3-hydroxypropionyl-CoA synthetase (AMP-forming); R09286; hydroxypropionate:CoA ligase (AMP-forming)): PPi + AMP + H+ + 3-Hydroxypropanoyl-CoA = ATP + CoA + Hydracrylic acid
